Schematic representation of the development of entero-endocrine cells in the embryo, larva, pupa and adult
Development of the Drosophila entero-endocrine lineage and its specification by the Notch signaling pathway. Shigeo Takashima, et al. Dev Biol. ;353(2):10.1016/j.ydbio.2011.01.039. PMC3873147, F6

Schematic representation of the development of entero-endocrine cells in the embryo, larva, pupa and adult. Shown for each stage is length section of a short part of the developing midgut primordium, with different cell types highlighted in different colors (see color key). Abbreviations: aec: adult enterocyte; aen: adult endocrine cell; amp: adult midgut progenitor; endo: endoderm; yb: yellow body; ISC: intestinal stem cell; lec: larval enterocyte; len: larval endocrine cell; pc: peripheral cell; pISC: presumptive intestinal stem cell; tpec: transient pupal enterocyte; tpen: transient pupal endocrine cell.

Automatic matches of the figure's words to Drosophila melanogaster gene names (unchecked): len, Pc, Pis
